Moco biosynthesis
C-Terminal Glycine-Gated Radical Initiation by GTP 3′,8-Cyclase in the Molybdenum Cofactor Biosynthesis. Bradley M. Hover, et al. J Am Chem Soc. ;137(9):3352-3359. PMC4831585, F1

Moco biosynthesis. (A) Moco biosynthetic pathway in bacteria and humans. The human enzymes are indicated in parentheses. (B) Proposed reaction catalyzed by MoaA. MoaA was also proposed to perform rearrangement to pyranopterin triphosphate.,
